Pathway figure: Hepatic glycolysis, fructolysis and triglyceride synthesis
Paper: De novo lipogenesis in the liver in health and disease: more than just a shunting yard for glucose. Francis W. B. Sanders, et al. Biol Rev Camb Philos Soc. 2016 May;91(2):452-468. PMC4832395, Figure 2

Caption: Hepatic glycolysis, fructolysis and triglyceride synthesis. Glucose undergoes the multistep process of glycolysis to generate pyruvate which is subsequently utilised for a range of cellular metabolic processes. This includes complete oxidative catabolism to carbon dioxide, lipogenesis under the catalysis of fatty acid synthase (FAS), and ketogenesis to generate ketone bodies for oxidative metabolic fuel. The fructolytic pathway feeds into the glycolytic pathway at the level of the trioses: dihydroxyacetone phosphate and glyceraldehyde 3‐phosphate. This thus bypasses the crucial regulatory steps in liver glycolytic metabolism, whereby glucokinase and phosphofructokinase‐1 are controlled by the metabolic milieu in coordination with hormonal effectors. This allows for the production of acetyl‐CoA from fructose to continue without regulation by insulin, and hence promote lipogenesis, and subsequent triglyceride (TG) synthesis from the acyl‐coenzyme A (CoA) product. This involves catalysis of progressive acylation of a glycerol‐phosphate backbone by glycerol‐phosphate acyl transferase (GPAT), acylglycerol‐phosphate acyl transferase (AGPAT). Dephosphorylation of the glycerol backbone then occurs under the catalysis of phosphatidic acid phosphorylase (PAP), followed by a further acylation of the diacylglycerol by diacylglycerol acyl transferase (DGAT). The TGs produced are packed into very low density lipoproteins (VLDLs) for export from the liver, or are stored within hepatocytes. DH, dehydrogenase; NAD+, nicotine adenine dinucleotide; NADH, reduced form of NAD+; PDH, pyruvate dehydrogenase; TPI, triose phosphate isomerase.
